Organism: Vibrio vulnificus (strain CMCP6)

Member: Anaerobic nitric oxide reductase transcription regulator NorR, gene norR (VV2_1342), UniProt Q8D4F9
  Function: Required for the expression of anaerobic nitric oxide (NO) reductase, acts as a transcriptional activator for at least the norVW operon. Activation also requires sigma-54.
  Evidence for the pathway: by sequence model
Member: Anaerobic nitric oxide reductase flavorubredoxin, gene norV (VV2_1343), UniProt Q8D4F8
  Cofactors: Fe cation, FMN
  Location: Cytoplasm
  Function: Anaerobic nitric oxide reductase; uses NADH to detoxify nitric oxide (NO), protecting several 4Fe-4S NO-sensitive enzymes. Has at least 2 reductase partners, only one of which (NorW, flavorubredoxin reductase) has been identified. NO probably binds to the di-iron center; electrons enter from the NorW at rubredoxin and are transferred sequentially to the FMN center and the di-iron center. Also able to function as an aerobic oxygen reductase.
  Evidence for the pathway: by sequence model
Member: Nitric oxide reductase FlRd-NAD(+) reductase, gene norW (VV2_1344), UniProt Q8D4F7, EC 1.18.1.-
  2 reduced [nitric oxide reductase rubredoxin domain] + NAD(+) + H(+) = 2 oxidized [nitric oxide reductase rubredoxin domain] + NADH [RHEA:42960]
  Cofactors: FAD
  Location: Cytoplasm
  Evidence for the pathway: by sequence model

Pathway: nitric oxide reduction (nitrogen metabolism) in Vibrio vulnificus (strain CMCP6).
